Phosphoribosylformylglycinamidine synthase subunit PurQ (gene PURQ, UniProt Q6A6B0, HMDBP13468); also called FGAM synthase, Formylglycinamide ribonucleotide amidotransferase subunit I, Glutaminase PurQ, Phosphoribosylformylglycinamidine synthase subunit I, FGAR amidotransferase I, FGAR-AT I

Organism: Cutibacterium acnes KPA171202
EC: 6.3.5.3, 3.5.1.2
Specific function: Part of the phosphoribosylformylglycinamidine synthase complex involved in the purines biosynthetic pathway. Catalyzes the ATP-dependent conversion of formylglycinamide ribonucleotide (FGAR) and glutamine to yield formylglycinamidine ribonucleotide (FGAM) and glutamate. The FGAM synthase complex is composed of three subunits. PurQ produces an ammonia molecule by converting glutamine to glutamate. PurL transfers the ammonia molecule to FGAR to form FGAM in an ATP-dependent manner. PurS interacts with PurQ and PurL and is thought to assist in the transfer of the ammonia molecule from PurQ to PurL.

Pathways:
Alanine, aspartate and glutamate metabolism (map00250); Arginine biosynthesis (map00220); Biosynthesis of secondary metabolites (map01110); D-Amino acid metabolism (map00470); IMP biosynthesis via de novo pathway; Purine metabolism (map00230)

Associated metabolites:
Acetamidine

Gene Ontology:
Biological process: glutamine metabolic process; 'de novo' IMP biosynthetic process
Cellular component: cytoplasm
Molecular function: ATP binding; glutaminase activity; phosphoribosylformylglycinamidine synthase activity

References:
PMID 15286373